Organism: Salmonella agona (strain SL483)

Sub-pathway: L-leucine from 3-methyl-2-oxobutanoate
Step 1 of 4: 2-isopropylmalate synthase, gene leuA (SeAg_B0129), UniProt B5F7U9, EC 2.3.3.13
  3-methyl-2-oxobutanoate + acetyl-CoA + H2O = (2S)-2-isopropylmalate + CoA + H(+) [RHEA:21524]
  Cofactors: Mn(2+)
  Location: Cytoplasm
  Function: Catalyzes the condensation of the acetyl group of acetyl-CoA with 3-methyl-2-oxobutanoate (2-ketoisovalerate) to form 3-carboxy-3-hydroxy-4-methylpentanoate (2-isopropylmalate).
  Evidence for the pathway: by sequence model
Step 2 of 4: 3-isopropylmalate dehydratase large subunit, gene leuC (SeAg_B0127), UniProt B5F7U7, EC 4.2.1.33
  (2R,3S)-3-isopropylmalate = (2S)-2-isopropylmalate [RHEA:32287]
  Cofactors: [4Fe-4S] cluster
  Evidence for the pathway: by sequence model

Pathway: L-leucine biosynthesis (amino-acid biosynthesis) in Salmonella agona (strain SL483).
